Pathway: L-valine biosynthesis
Organism: Synechococcus sp. (strain ATCC 27144 / PCC 6301 / SAUG 1402/1) (Anacystis nidulans)

Class: Amino-acid biosynthesis

Sub-pathway: L-valine from pyruvate
Step 2 of 4: Ketol-acid reductoisomerase (NADP(+)), gene ilvC (syc0010_c), UniProt Q5N667, EC 1.1.1.86
  (2R)-2,3-dihydroxy-3-methylbutanoate + NADP(+) = (2S)-2-acetolactate + NADPH + H(+) [RHEA:22068]
  (2R,3R)-2,3-dihydroxy-3-methylpentanoate + NADP(+) = (S)-2-ethyl-2-hydroxy-3-oxobutanoate + NADPH + H(+) [RHEA:13493]
  Cofactors: Mg(2+)
  Function: Involved in the biosynthesis of branched-chain amino acids (BCAA). Catalyzes an alkyl-migration followed by a ketol-acid reduction of (S)-2-acetolactate (S2AL) to yield (R)-2,3-dihydroxy-isovalerate. In the isomerase reaction, S2AL is rearranged via a Mg-dependent methyl migration to produce 3-hydroxy-3-methyl-2-ketobutyrate (HMKB). In the reductase reaction, this 2-ketoacid undergoes a metal-dependent reduction by NADPH to yield (R)-2,3-dihydroxy-isovalerate.
  Evidence for the pathway: by sequence model
Step 3 of 4: Dihydroxy-acid dehydratase, gene ilvD (syc0898_c), UniProt Q5N3N2, EC 4.2.1.9
  (2R)-2,3-dihydroxy-3-methylbutanoate => 3-methyl-2-oxobutanoate + H2O [RHEA:24809]
  (2R,3R)-2,3-dihydroxy-3-methylpentanoate => (S)-3-methyl-2-oxopentanoate + H2O [RHEA:27694]
  Cofactors: [2Fe-2S] cluster, Mg(2+)
  Function: Functions in the biosynthesis of branched-chain amino acids. Catalyzes the dehydration of (2R,3R)-2,3-dihydroxy-3-methylpentanoate (2,3-dihydroxy-3-methylvalerate) into 2-oxo-3-methylpentanoate (2-oxo-3-methylvalerate) and of (2R)-2,3-dihydroxy-3-methylbutanoate (2,3-dihydroxyisovalerate) into 2-oxo-3-methylbutanoate (2-oxoisovalerate), the penultimate precursor to L-isoleucine and L-valine, respectively.
  Evidence for the pathway: by sequence model
